A logical model (Homo sapiens)


Species
- PSPHL-APP-APBB1-DAB-ENAH-cytoskelton_complex: symbol csa154; levels 0-1
- G-Secretase_complex: symbol csa3; levels 0-1
- LRP1-AmyloidB-APOE-LPL_complex: symbol csa4; levels 0-1; fixed
- TNFRSF1A-FADD-CASP8_complex: symbol csa5; levels 0-1; UniProt Q14790 CASP8
- TNFRSF1A-FADD_complex: symbol csa6; levels 0-1
- CDK5-IL12A_complex: symbol csa9; levels 0-1; fixed
- ITPR-IP3_complex: symbol csa11; levels 0-1; UniProt ?query=itpr
- APP-SORL1-VPS29-VPS35-SNX-VPS26A_complex: symbol csa12; levels 0-1
- NFKBI-NFKB1-RELA_complex_neuron: symbol csa174; levels 0-1; fixed
- APP-APBB1-ABL_complex: symbol csa256; levels 0-1
- MAC: membrane attack complex_complex: symbol csa19; levels 0-1
- APBB1-AICD_complex_neuron: symbol csa97; levels 0-1
- APP-GAPDH_complex: symbol csa22; levels 0-1
- Unknown receptor-Oligomeric AmyloicB_complex: symbol csa280; levels 0-1
- DKK1-KREMEN2-LRP5/6_complex: symbol csa155; levels 0-1
- NR1H-24-OH-Chol_complex: symbol csa29; levels 0-1; UniProt ?query=nr1h
- APOE-cholesterol_complex_astrocyte: symbol csa30; levels 0-1; UniProt P02649 APOE
- GRIA-glutamate_complex: symbol csa271; levels 0-1
- PRIM1-PCLB-APEX1-POLD1-replication origin_complex: symbol csa33; levels 0-1; fixed
- PRIM1-PCLB-APEX1-POLD1_complex: symbol csa32; levels 0-1
- NCOA-RXR-RARA-ATRA_complex: symbol csa42; levels 0-1
- APAF1-CASP9_complex: symbol csa35; levels 0-1; UniProt P55211 CASP9; UniProt O14727 APAF1
- NCOR1-RXR-RARA_complex: symbol csa41; levels 0-1; fixed
- unknown receptor-sAPPA_complex: symbol csa248; levels 0-1
- PRIM-APEX1-POLD1-replication origin_complex: symbol csa34; levels 0-1
- FZD-LRP5/6-CSNK1A1_complex: symbol csa54; levels 0-1; fixed
- APPBP1-APP_complex: symbol csa17; levels 0-1
- APC-GSK3B-AXIN-CTNNB1_complex: symbol csa55; levels 0-1
- APC-AXIN-GSK3B-CTNNB1_complex_neuron: symbol csa58; levels 0-1
- APC-GSK3B-AXIN_complex: symbol csa53; levels 0-1; fixed
- APC-AXIN-GSK3B-CTNNB1_complex_neuron: symbol csa56; levels 0-1
- gro-LEF1-HDAC-TCF_complex: symbol csa59; levels 0-1; fixed
- TCF-LEF1-CTNNB1_complex: symbol csa62; levels 0-1
- UBE2M-ROC1-UBE2-NEDD8-CUL-SKP1-FBXO_complex: symbol csa180; levels 0-1
- UBE2M-ROC1-UBE2-UB-NEDD8-CUL-SKP1-FBXO_complex: symbol csa77; levels 0-1; UniProt P61081 UBE2M; UniProt Q15843 NEDD8
- UBA3-APPBP1_complex: symbol csa64; levels 0-1
- CALM-Ca2+_complex: symbol csa1; levels 0-1
- microtubules_complex: symbol csa88; levels 0-1
- NOTCH-Delta_complex: symbol csa91; levels 0-1; fixed; UniProt ?query=delta
- APBB1-KAT5-SET-AICD_complex: symbol csa99; levels 0-1
- APBB1-AICD-LBP-1-TFCP2-PCBP2_complex: symbol csa255; levels 0-1
- NTRK1-NGF_complex_neuron: symbol csa102; levels 0-1
- FZD-WNT-LRP5/6_complex: symbol csa57; levels 0-1
- NGFR-NGF_complex: symbol csa109; levels 0-1
- NGFR-AmyloidB_complex: symbol csa111; levels 0-1
- C3A-AmyloidB1-42_complex: symbol csa124; levels 0-1; fixed
- TF-Fe_complex: symbol csa246; levels 0-1
- TNF-TNFRSF1A-TRADD-TRAF2-RIP_complex: symbol csa175; levels 0-1
- EGF-EGFR_complex_neuron: symbol csa127; levels 0-1; fixed; UniProt P00533 EGFR
- CTNNB1-GSK3B-mutant PSEN_complex: symbol csa131; levels 0-1; fixed
- CTNNB1-GSK3B-PRKA-PSEN_complex: symbol csa130; levels 0-1
- vesicle transport_complex: symbol csa145; levels 0-1; fixed; UniProt Q13564 NAE1; UniProt P05067 APP; UniProt Q9UPW8 UNC13A
- FTH-ACO1-IREB2-Fe_complex: symbol csa139; levels 0-1; UniProt P02794 FTH1
- APP-APBB1_complex: symbol csa20; levels 0-1
- APP-ACO1-Fe_complex: symbol csa133; levels 0-1
- FTH-PCBP2-40S-60S_complex: symbol csa144; levels 0-1
- FYH-PCBP1-PCBP2_complex: symbol csa143; levels 0-1
- ADRBK1-PEBP1_complex: symbol csa193; levels 0-1; UniProt P25098 GRK2; UniProt P30086 PEBP1
- FTH-ACO1-IREB2_complex: symbol csa140; levels 0-1
- APP-PCBP2-PCBP1-FMR1-60S-40S_complex: symbol csa135; levels 0-1
- UB-Unknown_complex: symbol csa181; levels 0-1
- Insulin-NMDAR_complex: symbol csa323; levels 0-1; fixed; UniProt ?query=nmdar
- FAS-CASP2_complex: symbol csa156; levels 0-1; UniProt P25445 FAS
- TNFRSF1A-TRADD-TRAF2-RIP_complex: symbol csa173; levels 0-1; fixed
- DAG-IP3_complex: symbol csa158; levels 0-1
- metal ligand-Cu_complex: symbol csa126; levels 0-1; fixed
- CDK5-DCTN5_complex: symbol csa10; levels 0-1
- NFKBI-NFKB1-RELA_complex_neuron: symbol csa176; levels 0-1
- GRI-glutamate_complex: symbol csa273; levels 0-1
- glutamate-GRIN-Mg2+_complex: symbol csa177; levels 0-1
- glutamate-GRIN_complex: symbol csa178; levels 0-1
- UBA1-UB_complex: symbol csa84; levels 0-1
- LRP8-RELN_complex: symbol csa187; levels 0-1
- LRP8-APOE_complex: symbol csa188; levels 0-1
- VLDLR-APOE_complex: symbol csa185; levels 0-1
- RAF1-PEBP1_complex: symbol csa192; levels 0-1
- ATG13-ATG11-ULK1-ATG17_complex: symbol csa194; levels 0-1; UniProt O75143 ATG13; UniProt O75385 ULK1
- TNFRSF1A-TNF_complex: symbol csa207; levels 0-1
- IL6-IL6R_complex: symbol csa208; levels 0-1; fixed; UniProt P08887 IL6R
- NGFR-BDNF_complex: symbol csa213; levels 0-1
- NTRK1-NGF_complex_neuron: symbol csa211; levels 0-1
- NGFR-NTF4_complex: symbol csa215; levels 0-1
- NGFR-NTF3_complex: symbol csa218; levels 0-1
- RHOA-GGPP_complex: symbol csa220; levels 0-1
- CDC42-GGPP_complex: symbol csa221; levels 0-1
- RAC1-GGPP_complex: symbol csa219; levels 0-1
- RAS-Farnesyl PP_complex: symbol csa222; levels 0-1
- KCNIP3-mutant PSEN_complex: symbol csa224; levels 0-1
- CAPN2-mutant PSEN_complex: symbol csa223; levels 0-1
- mutant PSEN-CIB1_complex: symbol csa225; levels 0-1
- TR-LCK-CD4_complex: symbol csa226; levels 0-1; fixed
- ITAM_complex: symbol csa274; levels 0-1; UniProt P43403 ZAP70
- NICD-INPP5K-CSHL1-HAT1_complex: symbol csa245; levels 0-1
- NICD-HAT1_complex: symbol csa240; levels 0-1
- NICD-CSHL1-LAG3-HAT1_complex: symbol csa243; levels 0-1
- INPP5K-CSHL1-HDAC-NCOR2_complex: symbol csa239; levels 0-1
- NICD-LAG3-CSHL1_complex: symbol csa241; levels 0-1
- HDAC-NCOR2_complex: symbol csa244; levels 0-1
- NICD-INPP5K-CSHL1-HAT1-HDAC-NCOR2_complex: symbol csa242; levels 0-1
- APP-ACO1_complex: symbol csa134; levels 0-1
- unkown receptor-TNF_complex: symbol csa249; levels 0-1
- CHRN-AmyloidB_complex: symbol csa251; levels 0-1; fixed
- VLDLR-RELN_complex: symbol csa189; levels 0-1
- 26S Proteasome_complex: symbol csa81; levels 0-1; fixed
- LBP-1-TFCP2-PCBP2_complex: symbol csa254; levels 0-1; fixed
- APBB1-AICD_complex_nucleus: symbol csa98; levels 0-1
- APP-APBA1_complex: symbol csa260; levels 0-1
- APP-MAPK8IP1_complex: symbol csa257; levels 0-1
- APP-DAB1_complex: symbol csa258; levels 0-1
- APP-SHC1_complex: symbol csa259; levels 0-1
- GPCR-oxidative stress_complex: symbol csa157; levels 0-1
- NOTCH ectodomain-Delta_complex: symbol csa261; levels 0-1
- Oligomeric AmyloidB-HSD17B10_complex: symbol csa268; levels 0-1; UniProt Q99714 HSD17B10
- NFKB1-RELA_complex_neuron: symbol csa269; levels 0-1
- NFKB1-RELA_complex_nucleus: symbol csa270; levels 0-1
- GRIN-Mg2+_complex: symbol csa179; levels 0-1; fixed
- EGF-EGFR_complex_neuron: symbol csa128; levels 0-1
- SCAR-AmyloidB fibril_complex: symbol csa278; levels 0-1; UniProt P62701 RPS4X
- AGER-AmyloidB fibril_complex: symbol csa279; levels 0-1; UniProt Q15109 AGER
- PPARA ligands-PPARA_complex: symbol csa276; levels 0-1; fixed; UniProt Q07869 PPARA
- NPC-cholesterol_complex: symbol csa282; levels 0-1; fixed; UniProt O15118 NPC1
- TLR4-AmyloidB_complex_microglia: symbol csa284; levels 0-1; fixed
- VLDR-APOE_complex: symbol csa286; levels 0-1; fixed
- RAGE-AmyloidB_complex: symbol csa289; levels 0-1
- P2X7-ATP_complex: symbol csa288; levels 0-1; fixed; UniProt Q99572 P2RX7
- LRP1-APOE_complex: symbol csa287; levels 0-1; fixed
- RAGE-AGEs_complex: symbol csa290; levels 0-1
- NALP-AmyloidB_complex: symbol csa291; levels 0-1
- FPRL1-lipoxinA4_complex: symbol csa293; levels 0-1
- FPRL1-AmyloidB1-42_complex: symbol csa294; levels 0-1
- TREM1-DAP12_complex: symbol csa295; levels 0-1; fixed
- CD36-AmyloidB_complex: symbol csa296; levels 0-1; fixed
- SRA1-AmyloidB_complex: symbol csa297; levels 0-1; fixed; UniProt Q9HD15 SRA1
- SRA2-AmyloidB_complex: symbol csa298; levels 0-1; fixed
- TLR4-DAMPs_complex: symbol csa300; levels 0-1
- TLR4-AmyloidB_complex_microglia: symbol csa302; levels 0-1
- HSP60-TLR4_complex: symbol csa303; levels 0-1
- TLRs-PAMPs_complex: symbol csa304; levels 0-1
- TLRs-DAMPs_complex: symbol csa305; levels 0-1
- TLR9-AmyloidB_complex: symbol csa306; levels 0-1; fixed; UniProt Q9NR96 TLR9
- APOE-cholesterol_complex_neuron: symbol csa31; levels 0-1
- NTF-RTK_complex: symbol csa250; levels 0-1
- AmyloidB-NMDAR_complex: symbol csa315; levels 0-1
- Insulin-IR_complex_neuron: symbol csa320; levels 0-1
- Insulin-IR_complex_neuron: symbol csa321; levels 0-1
- CHRFAM7A-APC_complex: symbol csa63; levels 0-1; UniProt Q494W8 CHRFAM7A
- CAPN: symbol sa6; levels 0-1; UniProt P17655 CAPN2; UniProt ?quety=capn
- Unknown receptor_unknown_neuron: symbol sa15; levels 0-1; fixed
- TP53: symbol sa18; levels 0-1; UniProt P04637 TP53
- BAD_neuron: symbol sa19; levels 0-1; UniProt Q92934 BAD
- CALM: symbol sa23; levels 0-1; fixed; UniProt Q13492 PICALM
- BID: symbol sa27; levels 0-1; UniProt P55957 BID
- APP_neuron: symbol sa32; levels 0-1; UniProt Q13564 NAE1; UniProt P05067 APP
- C83: symbol sa34; levels 0-1
- AICD: symbol sa40; levels 0-1
- decreased energy production_phenotype: symbol sa45; levels 0-1
- TNFRSF1A_neuron: symbol sa63; levels 0-1; UniProt P19438 TNFRSF1A
- CASP8: symbol sa66; levels 0-1; UniProt Q14790 CASP8
- TNFRSF1A_neuron: symbol sa67; levels 0-1; fixed; UniProt P19438 TNFRSF1A
- GPCR homolog_neuron: symbol sa68; levels 0-1; fixed
- GNAQ: symbol sa69; levels 0-1; UniProt P50148 GNAQ
- PLCB: symbol sa70; levels 0-1; UniProt ?query=plcb
- Oligomeric AmyloidB: symbol sa71; levels 0-1
- GPCR homolog_neuron: symbol sa72; levels 0-1
- Ca2+_ion_neuron: symbol sa74; levels 0-1
- Modulation of gene expression _phenotype: symbol sa76; levels 0-1
- Cell Death_phenotype: symbol sa77; levels 0-1
- Mitochondrial dysfunction_phenotype_inner membrane: symbol sa81; levels 0-1
- Ca2+_ion_endoplasmic reticulum(ER): symbol sa83; levels 0-1
- RYR3: symbol sa84; levels 0-1; UniProt Q15413 RYR3
- MAPT _neuron: symbol sa85; levels 0-1
- MAPT_phosphorylated_neuron: symbol sa86; levels 0-1; UniProt P10636 MAPT
- GSK3B_phosphorylated: symbol sa87; levels 0-1; UniProt P49841 GSK3B
- AmyloidB_neuron: symbol sa89; levels 0-1
- C terminal of p35: symbol sa90; levels 0-1
- MAPT_phosphorylated_neuron: symbol sa91; levels 0-1; UniProt P10636 MAPT
- paired helical filaments(PHFs)_phenotype: symbol sa92; levels 0-1
- Neurofibrillary tangles(NFTs)_phenotype: symbol sa93; levels 0-1
- NOS_phosphorylated: symbol sa95; levels 0-1; UniProt ?query=nos
- L-Arginine_simple_molecule: symbol sa96; levels 0-1; fixed
- NO_simple_molecule_neuron: symbol sa97; levels 0-1
- peroxynitrite (ONOO-)_simple_molecule: symbol sa100; levels 0-1
- Protein Oxidation_phenotype: symbol sa101; levels 0-1
- apoptosis_phenotype: symbol sa102; levels 0-1
- DNA damage_phenotype: symbol sa103; levels 0-1
- Inflammation_phenotype: symbol sa104; levels 0-1
- Lipid peroxidation_phenotype: symbol sa105; levels 0-1
- PI(4,5)P2_simple_molecule: symbol sa106; levels 0-1; fixed
- PIP3_simple_molecule: symbol sa107; levels 0-1
- N-terminal of mutant PSEN: symbol sa109; levels 0-1
- PSEN_endoplasmic reticulum(ER): symbol sa110; levels 0-1; fixed; UniProt Q9NZ42 PSENEN; UniProt P49768 PSEN1; UniProt ?query=psen
- C-terminal of mutant PSEN: symbol sa111; levels 0-1
- EIF2AK3_phosphorylated_endoplasmic reticulum(ER): symbol sa113; levels 0-1; UniProt Q9NZJ5 EIF2AK3
- ATF6: symbol sa116; levels 0-1; UniProt P18850 ATF6
- ERN1_phosphorylated: symbol sa117; levels 0-1; UniProt O75460 ERN1
- ATP2A: symbol sa118; levels 0-1; fixed; UniProt ?query=atp2a
- ER stress_phenotype: symbol sa119; levels 0-1; fixed
- CASP12: symbol sa121; levels 0-1; UniProt Q6UXS9 CASP12
- CASP3: symbol sa123; levels 0-1; UniProt P42574 CASP3
- MAPK1/3_phosphorylated: symbol sa126; levels 0-1; UniProt P28482 MAPK1; UniProt P27361 MAPK3
- CYC_ubiquitinated: symbol sa129; levels 0-1
- CYC_neuron: symbol sa130; levels 0-1
- SORL1: symbol sa131; levels 0-1; fixed; UniProt Q92673 SORL1
- dedifferentiation_phenotype: symbol sa132; levels 0-1
- M_phenotype: symbol sa133; levels 0-1
- G0_phenotype: symbol sa135; levels 0-1
- activate microglia inflammatory processes_phenotype: symbol sa136; levels 0-1
- Growth Factor: symbol sa137; levels 0-1; fixed
- CDKN1A: symbol sa138; levels 0-1; UniProt P38936 CDKN1A
- expression_phenotype: symbol sa140; levels 0-1
- posttranslational modification of APP and tau_phenotype: symbol sa141; levels 0-1
- CCNE: symbol sa148; levels 0-1; UniProt P24864 CCNE1
- Microglia Activation_phenotype: symbol sa150; levels 0-1
- recruitment of microglia_phenotype: symbol sa151; levels 0-1
- Inflammatory stimulus for Normal Neuron_phenotype: symbol sa153; levels 0-1; fixed
- PTGS2_rna: symbol sa155; levels 0-1; UniProt P35354 PTGS2
- PG_simple_molecule_neuron: symbol sa157; levels 0-1
- LT_simple_molecule_neuron: symbol sa158; levels 0-1
- AA_simple_molecule_neuron: symbol sa159; levels 0-1
- PGG2_simple_molecule: symbol sa160; levels 0-1
- HPETE_simple_molecule: symbol sa164; levels 0-1
- PG_simple_molecule_microglia: symbol sa166; levels 0-1
- LT_simple_molecule_microglia: symbol sa167; levels 0-1
- Generation of reactive oxygen species_phenotype: symbol sa168; levels 0-1
- PSPHL: symbol sa174; levels 0-1; UniProt O15172 PSPHP1
- cholesterol_simple_molecule_neuron: symbol sa189; levels 0-1
- cholesterol_simple_molecule_neuron: symbol sa190; levels 0-1
- GRN: symbol sa193; levels 0-1; fixed; UniProt P28799 GRN
- acetyl-CoA_simple_molecule_astrocyte: symbol sa194; levels 0-1; fixed
- CYP46A1: symbol sa196; levels 0-1; fixed; UniProt Q9Y6A2 CYP46A1
- APOE_neuron: symbol sa200; levels 0-1; UniProt P02649 APOE
- ABCA1: symbol sa201; levels 0-1; UniProt O95477 ABCA1
- 24-OH-Chol_simple_molecule: symbol sa202; levels 0-1
- POLB: symbol sa210; levels 0-1; UniProt P06746 POLB
- BER_phenotype: symbol sa211; levels 0-1
- Stress_phenotype: symbol sa212; levels 0-1; fixed
- CASP6: symbol sa216; levels 0-1; UniProt P55212 CASP6
- CASP7: symbol sa217; levels 0-1; UniProt P55210 CASP7
- Unknown CASP: symbol sa218; levels 0-1
- APAF1: symbol sa219; levels 0-1; fixed; UniProt O14727 APAF1
- acetylcholine_simple_molecule: symbol sa220; levels 0-1
- Acetate_simple_molecule: symbol sa222; levels 0-1
- Choline_simple_molecule: symbol sa223; levels 0-1
- unknown_unknown_neuron: symbol sa238; levels 0-1
- pyruvate_simple_molecule_neuron: symbol sa252; levels 0-1; fixed
- PDH: symbol sa253; levels 0-1
- PDH_phosphorylated: symbol sa254; levels 0-1
- PDP: symbol sa255; levels 0-1; fixed; UniProt ?query=pdp
- PDK: symbol sa256; levels 0-1; fixed; UniProt Q15118 PDK1; UniProt ?query=pdk
- PDH_rna: symbol sa259; levels 0-1
- TCA cycle_phenotype: symbol sa263; levels 0-1
- acetoacetate_simple_molecule: symbol sa266; levels 0-1; fixed
- NADH_simple_molecule_neuron: symbol sa267; levels 0-1
- succinate_simple_molecule: symbol sa271; levels 0-1
- OXCT1: symbol sa272; levels 0-1; fixed; UniProt P55809 OXCT1
- acetyl-CoA_simple_molecule_mitochondria: symbol sa277; levels 0-1
- NADH_simple_molecule_inner membrane: symbol sa278; levels 0-1; fixed
- MT-ND: symbol sa281; levels 0-1; fixed; UniProt ?query=mt-nd
- NAD+_simple_molecule: symbol sa282; levels 0-1
- Ubiquinol_simple_molecule_inner membrane: symbol sa284; levels 0-1; fixed
- UQCR: symbol sa286; levels 0-1; UniProt ?query=uqcr
- H+_ion_mitochondria: symbol sa287; levels 0-1
- H+_ion_inner membrane: symbol sa288; levels 0-1
- Ubiquinol_simple_molecule_inner membrane: symbol sa291; levels 0-1; fixed
- Q_simple_molecule_mitochondria: symbol sa292; levels 0-1
- O2_simple_molecule_inner membrane: symbol sa295; levels 0-1; fixed
- H2O_simple_molecule_inner membrane: symbol sa296; levels 0-1; PubChem 962
- Q_simple_molecule_mitochondria: symbol sa297; levels 0-1; fixed
- CYC_mitochondria: symbol sa298; levels 0-1; fixed
- ATP: symbol sa300; levels 0-1
- ATRA_simple_molecule: symbol sa303; levels 0-1; fixed
- G2_phenotype: symbol sa343; levels 0-1
- S_phenotype: symbol sa346; levels 0-1
- G1_phenotype: symbol sa349; levels 0-1
- CTNNB1_phosphorylated_neuron: symbol sa461; levels 0-1; UniProt P35222 CTNNB1
- DVL_phosphorylated: symbol sa463; levels 0-1; UniProt ?query=dvl
- Unknown Wnt-target genes_rna: symbol sa464; levels 0-1
- Li+_ion: symbol sa465; levels 0-1; fixed
- CTNNB1_nucleus: symbol sa467; levels 0-1; UniProt P35222 CTNNB1
- CTNNB1_neuron: symbol sa468; levels 0-1; UniProt P35222 CTNNB1
- CTNNB1_phosphorylated_neuron: symbol sa498; levels 0-1; fixed; UniProt P35222 CTNNB1
- APC: symbol sa499; levels 0-1; UniProt P25054 APC
- UBA3: symbol sa503; levels 0-1; fixed; UniProt Q8TBC4 UBA3
- NEDD8: symbol sa506; levels 0-1; fixed; UniProt Q15843 NEDD8
- unknown: symbol sa584; levels 0-1; fixed
- UB_neuron: symbol sa603; levels 0-1; UniProt P61081 UBE2M; UniProt P41226 UBA7; UniProt Q8TBC4 UBA3; UniProt P22314 UBA1; UniProt Q92890 UFD1
- estrogen_simple_molecule_neuron: symbol sa622; levels 0-1; fixed
- estrogen_simple_molecule_neuron: symbol sa628; levels 0-1; fixed
- estrogen_simple_molecule_inner membrane: symbol sa630; levels 0-1; fixed
- PIK3: symbol sa633; levels 0-1; UniProt ?query=pik
- PDK1_phosphorylated: symbol sa635; levels 0-1; UniProt Q15118 PDK1
- TUB: symbol sa648; levels 0-1; UniProt P50607 TUB
- TUB_phosphorylated: symbol sa649; levels 0-1; UniProt P50607 TUB
- USP17L2: symbol sa656; levels 0-1; fixed; UniProt Q6R6M4 USP17L2
- UB_neuron: symbol sa658; levels 0-1; UniProt P61081 UBE2M; UniProt P41226 UBA7; UniProt Q8TBC4 UBA3; UniProt P22314 UBA1; UniProt Q92890 UFD1
- neurodegeneration_phenotype: symbol sa659; levels 0-1
- Notch site2 cleavaged protein: symbol sa672; levels 0-1
- NICD_nucleus: symbol sa683; levels 0-1; UniProt P46531 NOTCH1
- KAT5: symbol sa712; levels 0-1; fixed; UniProt Q92993 KAT5
- NFKB responsive genes_rna_nucleus: symbol sa713; levels 0-1
- NTRK1: symbol sa728; levels 0-1; fixed; UniProt P04629 NTRK1
- ACh_simple_molecule: symbol sa732; levels 0-1
- AcetoacetylCoA_simple_molecule: symbol sa788; levels 0-1; fixed
- HMG CoA_simple_molecule: symbol sa789; levels 0-1
- mevalonic acid_simple_molecule: symbol sa790; levels 0-1
- HMGCR: symbol sa791; levels 0-1; UniProt P04035 HMGCR
- Mevalonate-5-phosphate_simple_molecule: symbol sa792; levels 0-1
- MVK: symbol sa793; levels 0-1; fixed; UniProt Q03426 MVK
- Mevalonate PP_simple_molecule: symbol sa794; levels 0-1
- PMVK: symbol sa795; levels 0-1; fixed; UniProt Q15126 PMVK
- IPP_simple_molecule: symbol sa796; levels 0-1
- MVD: symbol sa797; levels 0-1; fixed; UniProt P53602 MVD
- IDI: symbol sa799; levels 0-1; fixed; UniProt ?query=idi
- FDPS: symbol sa801; levels 0-1; UniProt P14324 FDPS
- Farnesyl PP_simple_molecule: symbol sa803; levels 0-1
- Squalene_simple_molecule: symbol sa804; levels 0-1
- FDFT1: symbol sa805; levels 0-1; fixed; UniProt P37268 FDFT1
- GGPP_simple_molecule: symbol sa806; levels 0-1
- GGPS1: symbol sa807; levels 0-1; fixed; UniProt O95749 GGPS1
- Heme A_simple_molecule: symbol sa808; levels 0-1
- Dolichol_simple_molecule: symbol sa810; levels 0-1
- Oxydosqualene_simple_molecule: symbol sa811; levels 0-1
- Lanosterol_simple_molecule: symbol sa812; levels 0-1
- steroid hormones_simple_molecule: symbol sa813; levels 0-1
- Bile acids_simple_molecule: symbol sa814; levels 0-1
- MAPK8_phosphorylated: symbol sa830; levels 0-1; UniProt Q9UQF2 MAPK8IP1; UniProt P45983 MAPK8
- BF5-1: symbol sa832; levels 0-1; fixed
- IL11: symbol sa835; levels 0-1; fixed; UniProt P20809 IL11
- NGFR: symbol sa856; levels 0-1; fixed; UniProt P08138 NGFR
- differentiation_phenotype: symbol sa861; levels 0-1
- BCL2L1: symbol sa864; levels 0-1; UniProt Q07817 BCL2L1
- survival_phenotype: symbol sa866; levels 0-1
- dystrophic neurites_phenotype: symbol sa941; levels 0-1
- AmyloidB1-42_microglia: symbol sa956; levels 0-1; fixed
- Phagocytosis_phenotype: symbol sa959; levels 0-1
- Cytokine upregulation_phenotype: symbol sa969; levels 0-1
- IL1_rna: symbol sa971; levels 0-1; UniProt P01584 IL1B; UniProt P29459 IL12A; UniProt P20809 IL11; UniProt ?query=il1
- IL1B_neuron: symbol sa972; levels 0-1; UniProt P01584 IL1B
- APP_gene: symbol sa973; levels 0-1; fixed; UniProt Q13564 NAE1; UniProt P05067 APP
- APOE_neuron: symbol sa975; levels 0-1; UniProt P02649 APOE
- APOE_rna: symbol sa977; levels 0-1; UniProt P02649 APOE
- ACTA1_rna: symbol sa979; levels 0-1; UniProt P68133 ACTA1
- ACTA1: symbol sa980; levels 0-1; UniProt P68133 ACTA1
- L-Cys_simple_molecule_neuron: symbol sa982; levels 0-1
- O2_simple_molecule_neuron: symbol sa983; levels 0-1; fixed
- L-Cysteinesulfinate_simple_molecule_neuron: symbol sa984; levels 0-1
- CO2_simple_molecule: symbol sa985; levels 0-1
- hypotaurine_simple_molecule: symbol sa986; levels 0-1
- taurine_simple_molecule: symbol sa987; levels 0-1
- L-Cystine_simple_molecule: symbol sa988; levels 0-1
- 3-mercaptopyruvate_simple_molecule_neuron: symbol sa989; levels 0-1
- pyruvate_simple_molecule_neuron: symbol sa991; levels 0-1
- thiocysteine_simple_molecule: symbol sa992; levels 0-1
- NH3_simple_molecule: symbol sa993; levels 0-1
- thiosulfate_simple_molecule_neuron: symbol sa996; levels 0-1
- sulfite_simple_molecule_neuron: symbol sa997; levels 0-1
- CDO: symbol sa998; levels 0-1; fixed; UniProt Q16878 CDO1
- CSAD: symbol sa999; levels 0-1; fixed; UniProt Q9Y600 CSAD
- GOT1: symbol sa1000; levels 0-1; fixed; UniProt P17174 GOT1
- MPST_neuron: symbol sa1001; levels 0-1; fixed; UniProt P25325 MPST
- CTH: symbol sa1003; levels 0-1; fixed; UniProt P32929 CTH
- thiosulfate:thiol sulfurtransferase_neuron: symbol sa1004; levels 0-1; fixed
- L-Cys_simple_molecule_mitochondria: symbol sa1005; levels 0-1
- L-Cysteinesulfinate_simple_molecule_mitochondria: symbol sa1006; levels 0-1
- sulfite_simple_molecule_mitochondria: symbol sa1010; levels 0-1
- thiosulfate:thiol sulfurtransferase_mitochondria: symbol sa1012; levels 0-1; fixed
- 3-mercaptopyruvate_simple_molecule_mitochondria: symbol sa1013; levels 0-1
- thiosulfate_simple_molecule_mitochondria: symbol sa1015; levels 0-1
- MPST_mitochondria: symbol sa1018; levels 0-1; fixed; UniProt P25325 MPST
- pyruvate_simple_molecule_mitochondria: symbol sa1020; levels 0-1
- GOT2: symbol sa1021; levels 0-1; fixed; UniProt P00505 GOT2
- O2_simple_molecule_mitochondria: symbol sa1022; levels 0-1; fixed
- TST: symbol sa1031; levels 0-1; fixed; UniProt Q16762 TST
- SUOX: symbol sa1032; levels 0-1; fixed; UniProt P51687 SUOX
- sulfate_simple_molecule: symbol sa1037; levels 0-1
- sulfinyl pyruvate_simple_molecule: symbol sa1038; levels 0-1
- CBS: symbol sa1041; levels 0-1; UniProt P35520 CBS
- SAM_simple_molecule: symbol sa1042; levels 0-1; fixed
- HS-_ion_neuron: symbol sa1044; levels 0-1; PubChem 5047209
- HS-_ion_mitochondria: symbol sa1045; levels 0-1; PubChem 5047209
- HS-_ion_mitochondria: symbol sa1046; levels 0-1; fixed; PubChem 5047209
- metal ligand_simple_molecule: symbol sa1063; levels 0-1
- Cu_simple_molecule: symbol sa1064; levels 0-1
- SRC: symbol sa1067; levels 0-1; UniProt P12931 SRC
- PTP_phosphorylated: symbol sa1075; levels 0-1; UniProt ?query=ptp
- RAS_neuron: symbol sa1078; levels 0-1; UniProt ?query=ras
- RAF1_neuron: symbol sa1081; levels 0-1; UniProt P04049 RAF1
- MMP: symbol sa1084; levels 0-1; UniProt P14780 MMP9; UniProt P08254 MMP3; UniProt P08253 MMP2; UniProt ?query=mmp
- MMP_rna: symbol sa1086; levels 0-1; UniProt P14780 MMP9; UniProt P08254 MMP3; UniProt P08253 MMP2; UniProt ?query=mmp
- APP_endoplasmic reticulum(ER): symbol sa1103; levels 0-1; fixed; UniProt Q13564 NAE1; UniProt P05067 APP
- unknown_unknown_endoplasmic reticulum(ER): symbol sa1105; levels 0-1
- Fe_simple_molecule_neuron: symbol sa1109; levels 0-1; UniProt P02794 FTH1
- IL1B_neuron: symbol sa1115; levels 0-1; UniProt P01584 IL1B
- FTH: symbol sa1128; levels 0-1; UniProt P02794 FTH1
- ACO1: symbol sa1130; levels 0-1; fixed; UniProt P21399 ACO1
- Fe_simple_molecule_neuron: symbol sa1139; levels 0-1; fixed; UniProt P02794 FTH1
- IREB2: symbol sa1142; levels 0-1; fixed; UniProt P48200 IREB2
- SMPD2_early endosome: symbol sa1154; levels 0-1; fixed; UniProt O60906 SMPD2
- SMPD2_late endosome: symbol sa1155; levels 0-1; UniProt O60906 SMPD2
- SMPD2_Lysosome: symbol sa1156; levels 0-1; UniProt O60906 SMPD2
- SMPD2_Golgi apparatus: symbol sa1159; levels 0-1; UniProt O60906 SMPD2
- SMPD2_trans-Golgi network (TGN): symbol sa1160; levels 0-1; UniProt O60906 SMPD2
- ROS_simple_molecule_neuron: symbol sa1219; levels 0-1; fixed
- neuronal development_phenotype: symbol sa1260; levels 0-1
- DAB: symbol sa1261; levels 0-1; fixed; UniProt O75553 DAB1; UniProt ?query=dab
- LRP5/6_neuron: symbol sa1278; levels 0-1; UniProt O75581 LRP6; UniProt O75197 LRP5
- LRP5/6_neuron: symbol sa1285; levels 0-1; fixed; UniProt O75581 LRP6; UniProt O75197 LRP5
- PPP2CA: symbol sa1293; levels 0-1; fixed; UniProt P67775 PPP2CA
- CASP2_neuron: symbol sa1302; levels 0-1; fixed; UniProt P42575 CASP2
- PRKC_phosphorylated: symbol sa1319; levels 0-1; UniProt P41743 PRKCI
- MAPT_phosphorylated_neuron: symbol sa1323; levels 0-1; UniProt P10636 MAPT
- WISP1: symbol sa1325; levels 0-1; fixed; UniProt O95388 CCN4
- PSEN_neuron: symbol sa1412; levels 0-1; fixed; UniProt Q9NZ42 PSENEN; UniProt P49768 PSEN1; UniProt ?query=psen
- DNA fragmentation_phenotype: symbol sa1413; levels 0-1
- CASP1_neuron: symbol sa1415; levels 0-1; UniProt Q6UXS9 CASP12; UniProt P29466 CASP1
- oxidative stress_phenotype_microglia: symbol sa1416; levels 0-1; fixed
- CDC42_phosphorylated: symbol sa1421; levels 0-1; fixed; UniProt P60953 CDC42
- JUN_phosphorylated: symbol sa1422; levels 0-1; UniProt P05412 JUN
- MAP2K4_phosphorylated: symbol sa1424; levels 0-1; UniProt P45985 MAP2K4
- MAP3K9/10/11_phosphorylated: symbol sa1425; levels 0-1; UniProt Q16584 MAP3K11; UniProt Q02779 MAP3K10; UniProt P80192 MAP3K9
- RAC_phosphorylated: symbol sa1426; levels 0-1; fixed; UniProt P63000 RAC1; UniProt ?query=rac
- HRK: symbol sa1427; levels 0-1; UniProt O00198 HRK
- HRK_rna: symbol sa1428; levels 0-1; UniProt O00198 HRK
- MAP2K7_phosphorylated: symbol sa1431; levels 0-1; UniProt O14733 MAP2K7
- oxidative stress_phenotype_neuron: symbol sa1432; levels 0-1; fixed
- BAX: symbol sa1434; levels 0-1; UniProt Q07812 BAX
- F2A-isoprostanes_simple_molecule: symbol sa1446; levels 0-1
- H2O2_simple_molecule_neuron: symbol sa1447; levels 0-1; fixed; PubChem 784
- LGALS1: symbol sa1448; levels 0-1; fixed; UniProt P09382 LGALS1
- IKBK_phosphorylated: symbol sa1452; levels 0-1; UniProt Q32ND9; UniProt A1L159
- NFKB responsive genes_rna_nucleus: symbol sa1454; levels 0-1
- NFKBI_neuron: symbol sa1457; levels 0-1; UniProt P25963 NFKBIA
- CHRNA4: symbol sa1513; levels 0-1; fixed; UniProt P43681 CHRNA4
- JAK2: symbol sa1522; levels 0-1; UniProt O60674 JAK2
- FYN_neuron: symbol sa1524; levels 0-1; UniProt P06241 FYN
- MAPK_phenotype: symbol sa1526; levels 0-1; UniProt Q9UQF2 MAPK8IP1; UniProt P45983 MAPK8; UniProt Q16539 MAPK14; UniProt O15264 MAPK13; UniProt P53778 MAPK12; UniProt Q15759 MAPK11; UniProt P28482 MAPK1; UniProt P27361 MAPK3
- BCL2: symbol sa1530; levels 0-1; UniProt Q07817 BCL2L1; UniProt P10415 BCL2
- UB_neuron: symbol sa1539; levels 0-1; fixed; UniProt P61081 UBE2M; UniProt P41226 UBA7; UniProt Q8TBC4 UBA3; UniProt P22314 UBA1; UniProt Q92890 UFD1
- CTNNB1_ubiquitinated_phosphorylated: symbol sa1541; levels 0-1; UniProt P35222 CTNNB1
- BTRC: symbol sa1555; levels 0-1; fixed; UniProt Q9Y297 BTRC
- ROR: symbol sa1556; levels 0-1; fixed; UniProt ?query=ror
- RHOA_neuron: symbol sa1558; levels 0-1; UniProt P61586 RHOA

This is Executable_file_for_Alzheimer_model_BCC (SBML model, repository soli/trap-spaces-as-siphons).

Organism: Homo sapiens (part 1 of 5)